A KEGG ortholog group

Pathways
* Polycomb repressive complex (map03083)

Functional classification
* KEGG Orthology (KO) > Brite Hierarchies > Protein families: genetic information processing > Transcription factors
* KEGG Orthology (KO) > Brite Hierarchies > Protein families: genetic information processing > Chromosome and associated proteins
* Transcription factors > Eukaryotic type > Helix-turn-helix > Fork head/winged helix cell cycle-controlling factors, E2F
* Chromosome and associated proteins > Eukaryotic type > Histone modification proteins > Polycomb repressive complex (PRC) and associated proteins > Noncanonical PRC1 (PRC1.6)

Name of this ortholog: transcription factor E2F6
KEGG ortholog K09390

Genes in model organisms
* Homo sapiens (human): E2F6
* Mus musculus (house mouse): E2f6
* Rattus norvegicus (rat): E2f6
* Danio rerio (zebrafish): e2f6

References
* Kehoe SM et al. A conserved E2F6-binding element in murine meiosis-specific gene promoters. Biol Reprod 79:921-30 (2008) PMID:18667754
